EF-hand domain-containing protein 1 (gene EFHC1, UniProt Q5JVL4, HMDBP07666, locus 6p12.3); also called Myoclonin-1

Organism: Homo sapiens
General function: Involved in calcium ion binding
Specific function: May enhance calcium influx through CACNA1E and stimulate programmed cell death
Domains: DUF1126 (PF06565)

Associated metabolites:
Calcium

Gene Ontology:
Function: ion binding; cation binding; metal ion binding; binding; calcium ion binding

References:
PMID 14574404, PMID 14702039, PMID 15489334, PMID 15258581, PMID 17159113, PMID 17634063